MNXR101511: Glucan 1,3-alpha-glucosidase (g1m8masn)

Reaction: D-glucose (MNXM1364061) + (alpha-D-mannosyl)8-beta-D-mannosyl-diacetylchitobiosyl-L-asparagine (protein) (MNXM6015) = (alpha-D-Glucosyl)-(alpha-D-mannosyl)8-beta-D-mannosyl-diacetylchitobiosyl-L-asparagine (protein) (MNXM5381) + H2O (WATER)
Not balanced or not checked.
Compounds:
- D-glucose (MNXM1364061; chebi:4167), C6H12O6, charge 0, SMILES OC[C@H]1OC(O)[C@H](O)[C@@H](O)[C@@H]1O
- (alpha-D-mannosyl)8-beta-D-mannosyl-diacetylchitobiosyl-L-asparagine (protein) (MNXM6015; biggM:m8masn)
- (alpha-D-Glucosyl)-(alpha-D-mannosyl)8-beta-D-mannosyl-diacetylchitobiosyl-L-asparagine (protein) (MNXM5381; biggM:g1m8masn)
- H2O (WATER; mnx:WATER), H2O, charge 0, SMILES [H]O[H]

The same reaction in each source database:
- BiGG MG3_c (Glucan 1,3-alpha-glucosidase (g1m8masn)): D-Glucose + (alpha-D-mannosyl)8-beta-D-mannosyl-diacetylchitobiosyl-L-asparagine (protein) = H2O H2O + (alpha-D-Glucosyl)-(alpha-D-mannosyl)8-beta-D-mannosyl-diacetylchitobiosyl-L-asparagine (protein)
- BiGG MG3er (Mannosyl-oligosaccharide glucosidase, endoplasmic reticulum): D-Glucose + (alpha-D-mannosyl)8-beta-D-mannosyl-diacetylchitobiosyl-L-asparagine (protein) = H2O H2O + (alpha-D-Glucosyl)-(alpha-D-mannosyl)8-beta-D-mannosyl-diacetylchitobiosyl-L-asparagine (protein)
